# Amabiline
KEGG compound C10263
Also called: Butanoic acid, 2,3-dihydroxy-2-(1-methylethyl)-, (2,3,5,7a-tetrahydro-1H-pyrrolidizin-7-yl)methyl ester

Properties:
- Formula: C15H25NO4
- Exact mass: 283.1784
- Mol weight: 283.36

Classification:
- Phytochemical compounds > Alkaloids > Alkaloids derived from ornithine > Pyrrolizidine alkaloids

Cross-references:
- CAS: 17958-43-9
- PubChem: 12449
- ChEBI: 2617
- KNApSAcK: C00002077
- J-GLOBAL: J16.159D
